# RORB (RAR related orphan receptor B)

Organism: Homo sapiens
Source: CollecTRI
Content: signed transcription factor to target gene interactions collected from curated and text-mined resources

Activated targets (3):
- BMAL1 (basic helix-loop-helix ARNT like 1): SIGNOR; PMID 18418469, 24737872
- OPN1MW (opsin 1, medium wave sensitive): SIGNOR; PMID 19381306
- OPN1SW (opsin 1, short wave sensitive): ExTRI, GOA, NTNU curated; PMID 16574740

Targets with no sign in the literature, counted as activated by default (4):
- KCNQ5 (potassium voltage-gated channel subfamily Q member 5): ExTRI; PMID 18669596
- NAMPT (nicotinamide phosphoribosyltransferase): ExTRI; PMID 18669596
- NRL (neural retina leucine zipper): ExTRI; PMID 21673114, 21865162
- RORB (RAR related orphan receptor B): ExTRI; PMID 22189870
